MNXR118193: 4-hydroxymandelonitrile racemase

Reaction: (S)-4-hydroxymandelonitrile = (R)-4-hydroxymandelonitrile
Mass and charge balanced.
Compounds:
- (S)-4-hydroxymandelonitrile (MNXM768; chebi:16660), C8H7NO2, charge 0, SMILES N#C[C@@H](O)C1=CC=C(O)C=C1
- (R)-4-hydroxymandelonitrile (MNXM97276; metacycM:CPD-14590), C8H7NO2, charge 0, SMILES N#C[C@H](O)C1=CC=C(O)C=C1
EC numbers: 5.1.2; 5.1.2.-

The same reaction in each source database:
- MetaCyc RXN-13599 (4-hydroxymandelonitrile racemase): (S)-4-hydroxymandelonitrile = (R)-4-hydroxymandelonitrile
- ModelSEED rxn45656 (4-hydroxymandelonitrile racemase): (S)-4-Hydroxymandelonitrile = (R)-4-hydroxymandelonitrile
